Left side:
- histamine [histaminium]: CHEBI:58432; formula C5H10N3, charge 1; SMILES [NH3+]CCc1c[nH]cn1
- acetyl-CoA [acetyl-CoA(4−)]: CHEBI:57288; formula C23H34N7O17P3S, charge -4; SMILES CC(=O)SCCNC(=O)CCNC(=O)[C@H](O)C(C)(C)COP(=O)([O-])OP(=O)([O-])OC[C@H]1O[C@@H](n2cnc3c(N)ncnc32)[C@H](O)[C@@H]1OP(=O)([O-])[O-]
Right side:
- N-acetylhistamine: CHEBI:28483; formula C7H11N3O, charge 0
- CoA [coenzyme A(4−)]: CHEBI:57287; formula C21H32N7O16P3S, charge -4; SMILES CC(C)(COP(=O)([O-])OP(=O)([O-])OC[C@H]1O[C@@H](n2cnc3c(N)ncnc32)[C@H](O)[C@@H]1OP(=O)([O-])[O-])[C@@H](O)C(=O)NCCC(=O)NCCS
- H(+) [hydron]: CHEBI:15378; formula H, charge 1; SMILES [H+]
Status: approved, chemically balanced.

Enzymes curated in Swiss-Prot (1 proteins, 1 organisms):
- Drosophila melanogaster (Fruit fly): AANATL7, Arylalkylamine N-acetyltransferase-like 7 (Q9W4Y1; physiological direction left-to-right; experimental; PMID:25850002)

Literature: PMID:25850002

These participants make up RHEA:88579: histamine + acetyl-CoA = N-acetylhistamine + CoA + H(+)
